# Odevixibat
KEGG drug group DG03339

## Class
- Transporter substrate
- DG01665  ABCB1 substrate

## Members
- D11716  Odevixibat (USAN)
- D13092  Odevixibat hydrate (JAN)  <JP/US>

## Comment
- ATC code: A05AX05
